Text mining of the figure suggests these Homo sapiens genes: LPL, CALML4, COXFA4, NDUFA1, NDUFA6, NDUFA12, NDUFB1, NDUFB2, NDUFV1, NDUFV2, NDUFB9, UQCRFS1, ATP5MC1, ATP5F1C, MCU, BAD, CYCS, CASP9
Text mining of the figure suggests these Mus musculus genes: Lpl, Calml4, Coxfa4, Ndufa1, Ndufa6, cx, Ndufa12, Ndufb1, Ndufb2, Ndufv1, Ndufv2, Ndufb9, Uqcrfs1, Atp5mc1, Atp5f1c, Mcu, Bad, Cycs, Casp9

Caption: The ML-identified genes enrich the KEGG AD pathway. Proteins or protein complexes are shown in squares. Only a part of the KEGG AD pathway is shown. Dash line arrows indicate transformation, while solid line arrows indicate a reaction. The enriched proteins or protein complexes are drawn in grey, with the ML-identified genes noted at the open bracket near it.
Paper: Machine learning compensates fold-change method and highlights oxidative phosphorylation in the brain transcriptome of Alzheimer’s disease. Jack Cheng, et al. Sci Rep. 2021;11:13704. PMC8249453, F4
Pathway figure: Machine learning compensates fold-change method and highlights oxidative phosphorylation in the brain transcriptome of Alzheimer’s disease
